Pathway figure: NFKB signaling pathway
Paper: Adipose tissue macrophages in the Development of Obesity-induced Inflammation, Insulin Resistance and Type 2 Diabetes. Jongsoon Lee. Arch Pharm Res. ;36(2):208-222. PMC4086483, F1
Possible Homo sapiens genes, matched automatically to the figure's text: CD40, BCR, APCS

Caption: NFκB signaling pathway
